# JRK
Organism: Homo sapiens
Identifier: O75564
Protein name: Jerky protein homolog

Regulation collected from pathway and interaction resources:
1. AR (Androgen receptor) regulates transcription of JRK [HTRIdb; PMID 20610535]

Intercellular roles and location: intracellular, transmembrane